Reaction: Diphosphate + Nicotinamide nucleotide <-> 5-Phospho-alpha-D-ribose 1-diphosphate + Nicotinamide (SABIO-RK)

Homo sapiens: nicotinamide phosphoribosyltransferase (EC 2.4.2.12), NAMPT (P43490). Source: Determination of nicotinamide phosphoribosyltransferase activity in human erythrocytes: high-performance liquid chromatography-linked method (PMID 1443581).
  Nicotinamide + 5-Phospho-alpha-D-ribose 1-diphosphate => Diphosphate + Nicotinamide nucleotide; tissue erythrocyte; activated by Mg2+; pH 8.8, 37 °C; concentration(5-Phospho-alpha-D-ribose 1-diphosphate) 0 to 0.0005 M, Km(5-Phospho-alpha-D-ribose 1-diphosphate) 5.37e-05 M, concentration(Mg2+) 0.005 M, concentration(Nicotinamide) 0 to 0.0001 M, Vmax 4.333e-12 mol s^-1 g^-1, Km(Nicotinamide) 1.27e-05 M
Homo sapiens: nicotinamide phosphoribosyltransferase (EC 2.4.2.12), NAMPT (P43490). Source: FK866, a highly specific noncompetitive inhibitor of nicotinamide phosphoribosyltransferase, represents a novel mechanism for induction of tumor cell apoptosis (PMID 14612543).
  5-Phospho-alpha-D-ribose 1-diphosphate + Nicotinamide => Nicotinamide nucleotide + Diphosphate; tissue K-562 cell; pH 8.8, 37 °C; concentration(5-Phospho-alpha-D-ribose 1-diphosphate) 0.0005 M, concentration(Nicotinamide) 1e-07 to 3e-05 M, Km(Nicotinamide) 1.8e-06 M, Vmax 7.833e-14 mol/s
  5-Phospho-alpha-D-ribose 1-diphosphate + Nicotinamide => Nicotinamide nucleotide + Diphosphate; tissue K-562 cell; inhibited by FK866; rate law Mixed noncompetitive inhibition; pH 8.8, 37 °C; concentration(FK866) 0 to 3e-09 M, Ki(FK866) 3e-10 M, Ki(FK866) 4e-10 M, concentration(Nicotinamide) 1e-07 to 3e-05 M, concentration(5-Phospho-alpha-D-ribose 1-diphosphate) 0.0005 M
Homo sapiens: nicotinamide phosphoribosyltransferase (EC 2.4.2.12), NAMPT (P43490). Source: Evidence for a physiologically active nicotinamide phosphoribosyltransferase in cultured human fibroblasts (PMID 6176238).
  Nicotinamide + 5-Phospho-alpha-D-ribose 1-diphosphate => Nicotinamide nucleotide + Diphosphate; tissue fibroblast; rate law Michaelis-Menten; pH 8.8, 37 °C; concentration(Nicotinamide) 1e-06 to 1e-05 M, Km(Nicotinamide) 1.6e-06 M, concentration(5-Phospho-alpha-D-ribose 1-diphosphate) 0.0005 M
Mus musculus: nicotinamide phosphoribosyltransferase (EC 2.4.2.12), Nampt (Q99KQ4). Source: The NAD biosynthesis pathway mediated by nicotinamide phosphoribosyltransferase regulates Sir2 activity in mammalian cells (PMID 15381699).
  Nicotinamide + 5-Phospho-alpha-D-ribose 1-diphosphate => Diphosphate + Nicotinamide nucleotide; tissue liver; recombinant; pH 7.5, 37 °C; Km(Nicotinamide) 9.2e-07 M, kcat 0.02 s^-1, concentration(Nicotinamide) 1e-06 to 1e-05 M, Vmax 3.5e-07 mol s^-1 g^-1, concentration(5-Phospho-alpha-D-ribose 1-diphosphate) 0.0004 M, kcat/Km(Nicotinamide) 2.17e+04 M^-1 s^-1, concentration(unknown compound) 0.01 mg/ml
Rattus norvegicus: nicotinamide phosphoribosyltransferase (EC 2.4.2.12), Nampt (Q80Z29). Source: Pyridine nucleotide synthesis. Purification of nicotinamide mononucleotide pyrophosphorylase from rat erythrocytes (PMID 4344987).
  5-Phospho-alpha-D-ribose 1-diphosphate + Nicotinamide => Nicotinamide nucleotide + Diphosphate; tissue erythrocyte; cofactor Mg2+, ATP; rate law Michaelis-Menten; pH 8.8, 37 °C; Vmax 2.778e-09 mol s^-1 g^-1, Km(Nicotinamide) 6.7e-08 M, concentration(Mg2+) 0.014 M, concentration(Nicotinamide) 0 to 2e-05 M, concentration(ATP) 0.0048 M, concentration(5-Phospho-alpha-D-ribose 1-diphosphate) 0.0028 M
  Nicotinamide + 5-Phospho-alpha-D-ribose 1-diphosphate => Nicotinamide nucleotide + Diphosphate; tissue erythrocyte; cofactor ATP, Mg2+; rate law Michaelis-Menten; pH 8.8, 37 °C; concentration(Mg2+) 0.014 M, concentration(5-Phospho-alpha-D-ribose 1-diphosphate) 2e-07 to 1e-05 M, concentration(ATP) 0.0048 M, Km(5-Phospho-alpha-D-ribose 1-diphosphate) 3.8e-06 M, concentration(Nicotinamide) 2e-05 M, Vmax 2.778e-09 mol s^-1 g^-1